Relations of Homo sapiens RN7SKP66 in Comparative Toxicogenomics Database, through Pathway Commons

RN7SKP66 is affected by testosterone [PMID 33359661].